Proposed origin of accumulating ether lipids in SLS
Disturbed brain ether lipid metabolism and histology in Sjögren‐Larsson syndrome. Pippa Staps, et al. J Inherit Metab Dis. 2020 Nov;43(6):1265-1278. PMC7689726, F6

Proposed origin of accumulating ether lipids in SLS. A, Etherphospholipid metabolism in the control brain (upper panel), and the SLS brain (lower panel). Dihydroxyacetone phosphate and a fatty alcohol is converted to alkylglycerol in the peroxisome after which alkylglycerol is acylated to form 1‐alkyl‐2‐acylglycerol (DG[O]). DG[O] can be converted to PE[O] and PC[O] by condensation with CDP‐ethanolamine and CDP‐choline, forming plasmanyl‐PE and plasmanyl‐PC. Creation of a vinyl‐ether by desaturation, yields plasmenyl‐PE/PC. Collectively the plasmanyl‐ and plasmenyl forms are referred to as plasmalogens. DG[O] can also be acylated yielding 1‐alkyl‐2,3‐diacylglycerol (TG[O]). Catabolic aldehydes are shown which normally are converted to fatty acids by FALDH. In case of FALDH deficiency in SLS, accumulating fatty aldehydes are converted to fatty alcohols which are then incorporated in the ether‐(phospho)lipids DG[O], TG[O], PC[O], and PE[O]. B, Hypothetic metabolic pathway explaining the formation and accumulation of odd chain fatty alcohols and odd‐chain etherlipid and etherphospholipid species in the SLS brain. The accumulation of these odd chain lipid species is explained using the example of the conversion of a C24‐2‐hydroxy containing sphingolipid. After liberation of its fatty acyl chain and activation by CoA‐addition a C24‐2‐OH‐CoA results. It is subsequently cleaved by 2‐hydroxyacyl‐CoA lyase 1 yielding formyl‐CoA and a C23‐aldehyde. Due to the FALDH deficiency, this C23‐aldehyde is reduced to its corresponding alcohol and incorporated into etherlipids and etherphospholipids. DG[O], 1‐alkyl‐2‐acylglycerol; FALDH, fatty aldehyde dehydrogenase; FAR1, Fatty Acyl‐CoA Reductase 1; (L)PC[O], (lyso)phosphatidylcholine etherphospholipid; PE[O], phosphatidylethanolamine etherphospholipid; SLS, Sjögren‐Larsson syndrome; TG[O], 1‐alkyl‐2,3‐diacylglycerol
